CTP biosynthesis via de novo pathway in Francisella tularensis subsp. tularensis (strain SCHU S4 / Schu 4)

Class: Pyrimidine metabolism

Sub-pathway: UDP from UMP (UMPK route)
Step 1 of 1: Uridylate kinase, gene pyrH (FTT_0315), UniProt Q5NHX8, EC 2.7.4.22
  UMP + ATP = UDP + ADP [RHEA:24400]
  Regulation: Inhibited by UTP.
  Location: Cytoplasm
  Function: Catalyzes the reversible phosphorylation of UMP to UDP.
  Evidence for the pathway: by sequence model

Sub-pathway: CTP from UDP
Step 2 of 2: CTP synthase, gene pyrG (FTT_0374c), UniProt Q5NHS1, EC 6.3.4.2
  UTP + L-glutamine + ATP + H2O = CTP + L-glutamate + ADP + phosphate + 2 H(+) [RHEA:26426]
  L-glutamine + H2O = L-glutamate + NH4(+) [RHEA:15889]
  UTP + NH4(+) + ATP = CTP + ADP + phosphate + 2 H(+) [RHEA:16597]
  Regulation: Allosterically activated by GTP, when glutamine is the substrate; GTP has no effect on the reaction when ammonia is the substrate. The allosteric effector GTP functions by stabilizing the protein conformation that binds the tetrahedral intermediate(s) formed during glutamine hydrolysis. Inhibited by the product CTP, via allosteric rather than competitive inhibition.
  Evidence for the pathway: by sequence model
